PTCD1: innate immunity interactions
Curated in InnateDB. Organism: Homo sapiens.

ZC3H3 interacts with PTCD1 (physical association). anti bait coimmunoprecipitation, epithelial cell, embryonic kidney cell line, PMID 26186194